ZSCAN12P1 (Homo sapiens): relations recorded in Comparative Toxicogenomics Database

ZSCAN12P1 is affected by 4,4'-sulfonyldiphenol [PMID 27685785]; N-Nitrosopyrrolidine [PMID 32234424]; O-methyleugenol [PMID 32234424]; aristolochic acid A [PMID 33212167]; benzo[a]pyrene [PMID 32234424]; bisphenol A [PMID 33391824]; sodium arsenite [PMID 34032870].